Receptor: Cnga3
Organism: Mus musculus
Protein name: Cyclic nucleotide-gated channel alpha-3

Ligands in cell-cell communication lists:
1. Cyclic AMP: listed by MEBOCOST; metabolite channel
2. Cyclic GMP: listed by MEBOCOST; metabolite channel